Text mining of the figure suggests these Homo sapiens genes: HGF, IGF1, ATM, MIR21, MIR126, PTEN, MAP3K9

Caption: MSCs enhance ovarian regeneration via paracrine/exosomal mechanisms and pathway restoration
Paper: Mesenchymal stem cell therapy for premature ovarian insufficiency: progress and challenges. Zhuyan Shao, et al. J Ovarian Res. 2026;19(NA). PMC12964609, F2
Pathway figure: Mesenchymal stem cell therapy for premature ovarian insufficiency: progress and challenges
